Redox regulation of proteolysis
Redox regulation: mechanisms, biology and therapeutic targets in diseases. Bowen Li, et al. Signal Transduct Target Ther. 2025;10(NA). PMC11885647, F4

Redox regulation of proteolysis. Under normoxia, Cys2 enzymatically reacts with molecular oxygen (O2), followed by arginylation mediated by ATE1. The resulting Arginyl-CysO2(H) is recognized by the UBR boxes of N-recognins UBR1 and UBR2, leading to K48-linked ubiquitylation and subsequent proteasomal degradation. During acute hypoxia, oxidation of Nt-Cys2 is either delayed or disrupted, resulting in the stabilization of RGS proteins, which participate in cellular responses to hypoxia. In the context of chronic hypoxia and oxidative stress, Nt-Cys undergoes chemical oxidation by ROS to form CysO3(H). Subsequently, ATE1 catalyzes the arginylation of CysO3(H), which assembles K63-linked Ub chains on the substrates and degraded by the autophagy-lysosomal pathway

Candidate Homo sapiens genes, from OCR of the figure and alias matching: UBD, ATE1, PTMS
